Curated chemical-gene interactions, Comparative Toxicogenomics Database
Organism: Mus musculus

The compound results in decreased expression of mRNA:
- Tyr (PMID 21071833)

Compound: theaflavin digallate (MeSH C077197)
